Cldn17 mouse PMID:35681477
Organism: Mus musculus
Type: Gene Ontology causal activity model

Activities:
1. activity of Cldn17 [PMID 35681477]
   is causally upstream of or within monoatomic ion homeostasis [PMID 35681477]
2. activity of Cldn17 [PMID 35681477]
   is causally upstream of or within response to oxidative stress [PMID 35681477]
3. activity of Cldn17 [PMID 35681477]
   is causally upstream of or within multicellular organism growth [PMID 35681477]
4. activity of Cldn17 [PMID 35681477]
   is causally upstream of or within cellular respiration [PMID 35681477]
5. activity of Cldn17 [PMID 35681477]
   is causally upstream of or within kidney development [PMID 35681477]
6. activity of Cldn17 [PMID 35681477]
   is causally upstream of or within gene expression [PMID 35681477]
7. activity of Cldn17 [PMID 35681477]
   is causally upstream of or within signaling [PMID 35681477]
8. activity of Cldn17 [PMID 35681477]
   is causally upstream of or within reactive oxygen species biosynthetic process [PMID 35681477]
9. activity of Cldn17 [PMID 35681477]
   is causally upstream of or within inflammatory response [PMID 35681477]

Gene products: Cldn17